Automatic matches of the figure's words to Homo sapiens gene names (unchecked): CASP7, CASP6, CASP8, CASP9, CASP1, CASP2, CASP5, CASP12, CASP14, CASP10, FAS, CASP4, CASP3, FADD

Caption: Normally, as part of the down-regulation of the immune response, activated B and T lymphocytes up-regulate FAS and activated T lymphocytes up-regulate FAS-ligand. These interact and trigger the caspase cascade leading to proteolysis, DNA degradation, and apoptosis. This FAS-mediated pathway is part of the extrinsic apoptotic pathway. In contrast, mitochondrial-induced apoptosis after cellular stress is part of the intrinsic apoptotic pathway. Patients with ALPS have a defect in the FAS-apoptotic pathway, leading to abnormal lymphocyte survival. Courtesy of © Sue Seif.
Paper: Diagnosis and Management of Autoimmune Cytopenias in Childhood. David T. Teachey, et al. Pediatr Clin North Am. ;60(6):1489-1511. PMC5384653, F1
Pathway figure: Diagnosis and Management of Autoimmune Cytopenias in Childhood
